SynGO synapse annotation of Necap1
Organism: Rattus norvegicus
Type: Gene Ontology causal activity model
Rationale: Figure 4 B and C: NECAP1 knockdown displays a reduction in AP2 puncta at the plasma membrane and also an increased intensity in the ones that were stained. The bottom GFP images are to display the transduction efficiency of the virus. Figure 4C quantifies AP2 puncta in NECAP1 KD and WT condition. Figure 4 D: The colocalisation of AP-2 with Clathrin makes it a reliable indicator of a functional vesicle formation site. Figure 4 F-H: Quantifications from 3D super-resolution microscopy demonstrate that the diameter of the vesicle formation site increases in all three dimensions in cases of NECAP1 KD. Figure 4J, S3: In order to verify if NECAP1 KD increases the size of the Clathrin coated pits or coated plaques, the dimensions of AP-2-labeled structures on the membrane contacting the coverslip (bottom) and on the cell surface facing the culture medium were compared. Both locations show the same 3D increase in diameter. Figure 4 K: Electron microscopy displays the increase in size but not in the number of clusters of clathrin-coated pits. Figure S4 C: Quantification of EM of NECAP1 KD and control in hippocampal primary neurons show a similar shift in the increase of population of synaptic vesicles with greater SV diameter. Figure S4 D: Bar graph displays the mean SV diameter of NECAP1 KD neurons is significantly higher than the control. Note: Figures 4B-K are from COS7 cells, while Figure S4C and S4D are derived from hippocampal neurons.. Experimental description: Most of the experiments were conducted in Cos7 cells, however, hippocampal neurons were extracted from the rat. The species information was not provided.
Gene products: Necap1

Annotated activities:
1. activity of Necap1 [PMID 24130457]
   part of: presynaptic endocytosis (occurs in hippocampal formation) [PMID 24130457]